MicroRNAs and JAK/STAT3 signaling: A new promising therapeutic axis in blood cancers
MicroRNAs and JAK/STAT3 signaling: A new promising therapeutic axis in blood cancers. Mehdi Sajjadi-Dokht, et al. Genes Dis. 2022 Jul;9(4):849-867. PMC9170603, F1

miRNA biogenesis. The majority of genes, which encode the miRNAs, are in promoter regions of intronic genes. Firstly, RNA polymerase II transcribes the miRNA genes to the primary miRNA (pri-miRNA) form. Drosha, a type III RNase, incorporated with the cofactor protein DGCR8, binds to the primary miRNA (pri-miRNA) transcript and cleaves it, in the nucleus to form precursors-miRNAs. The pre-miRNAs are exported to the cytosol by Exportin 5 (whereas in the drosha independent pathway pri-miR are exported into the cytosol by Exportin 1 and then cleaved to pre-miRNAs form), and subsequently cleaved by Dicer (a type III RNase) to miRNA duplex form incorporation with TAR RNA binding protein (TRBP). The argonaute (AGO) family and its associated protein mediate the processing of the miRNA duplex. After unwinding and strand selection, the mature miRNA can target recognition. Next, mature miRNA binds to the RISC and so it is capable of targeting the mRNAs via complementary sites and results in translational repression or mRNA degradation.

Text mining of the figure suggests these Homo sapiens genes: AGO1, AGO2, ERVK-9, ERVK-11, ERVK-19, APP, AAAS, AAA1, DROSHA, DGCR8, DICER1, TARBP2, TARBP2P1, NCOA6, FBXW7
